Mito-Tempo suppresses autophagic flux via the PI3K/Akt/mTOR signaling pathway in neuroblastoma SH-SY5Y cells
Mito-Tempo suppresses autophagic flux via the PI3K/Akt/mTOR signaling pathway in neuroblastoma SH-SY5Y cells. Sirirak Mukem, et al. Heliyon. 2021 Jun;7(6):e07310. PMC8239474, F7

Schematic diagram of the possible mechanism of Mito-Tempo against glutamate-induced cytotoxicity in SH-SY5Y cells. Extracellular glutamate concentration causes redox imbalance, which subsequently decreased MMP and increased autophagy signaling pathway (LC3-I/LC3II and p62), leading to initiate neuronal death. Mito-Tempo may counteract glutamate-induced neurotoxicity by increased SOD activity, which might contribute to inhibit ROS production. Mito-Tempo may provide neuronal protective effects against glutamate insult via modulating the function of the PI3K/Akt/mTOR pathway, which is essential pathway in promoting cell survival. Taken together, these events protect SH-SY5Y cells from oxidative stress and promote SH-SY5Y cells survival.

Text mining of the figure suggests these Homo sapiens genes: MMP1, MMP2, MMP3, MMP7, MMP8, MMP9, MMP10, MMP11, MMP12, MMP13, MMP14, MMP15, MMP16, MMP17, MMP19, MMP20, MMP21, MMP23B, MMP24, MMP25, MMP26, MMP27, MMP28, SOD1, SOD2, SOD3, GTF2H1, SQSTM1, KHDRBS1, NUP62, DCTN4, MTOR, PIK3CA, PIK3CB, PIK3CD, PIK3CG, PIK3R3, PIK3R4, PIK3R5, PIK3R6, PIK3R1, PIK3R2, AKT1, AKT2, AKT3
